andalusicin A, andalusicin B biosynthetic gene cluster from Bacillus thuringiensis serovar andalousiensis NRRL B-23139 (MIBiG BGC0002111)

Organism: Bacillus thuringiensis serovar andalousiensis NRRL B-23139 (NCBI taxon 257985)
Biosynthetic class: ribosomal, RiPP (RiPP type Lanthipeptide; precursor peptide ancA1, core ATITTTWTVTTTGVWASTISNNC; precursor peptide ancA2, core ATITTTWTVTTTGVWASTISNNC; precursor peptide ancA3, core ATITTTWTVTTTGVWASTISNNC; precursor peptide ancA4, core ATITTTWTVTTTGVWASTISNNC; precursor peptide ancA5, core ATITTTWTVTTTGVWASTISNNC; precursor peptide ancA6, core ATITTTWTVTTTGVWASTISNNC; precursor peptide ancA7, core ATITTTWTVTTTGAWASTISNNC)
Locus: CP035727.2, positions 3149977-3156657. Evidence linking the locus to the compound: Knock-out studies; Enzymatic assays; Heterologous expression; Gene expression correlated with compound production
Annotation: completeness complete, quality questionable.

Compounds
andalusicin A: C107H147N27O26S, 2259.0731 Da; SMILES C/C=C(\NC(=O)/C(=C\C)NC(=O)CNC(=O)C(NC(=O)C(CC1=C[NH]C2=CC=CC=C12)NC(=O)C(C)NC1CC2(CSCC(C(=O)O)NC(=O)C(CC(N)=O)NC(=O)C(CC(N)=O)NC2=O)NC(=O)C(C(C)CC)NC(=O)/C(=C/C)NC1=O)C(C)C)C(=O)N/C(=C/C)C(=O)NC(C(=O)N/C(=C/C)C(=O)NC(CC1=C[NH]C2=CC=CC=C12)C(=O)N/C(=C/C)C(=O)N/C(=C\C)C(=O)N/C(=C/C)C(=O)NC(C(=O)N/C(=C/C)C(=O)NC(C)C(=O)N(C)C)C(C)CC)C(C)C; bioactivity: antibacterial; structure evidence: NMR; Mass spectrometry; Total synthesis; database ids npatlas:NPA033226
andalusicin B: C105H143N27O26S, 2231.0418 Da; bioactivity: antibacterial; structure evidence: Mass spectrometry

Genes, in cluster order
EVG22_16510 (QIW19938.1; 283 aa, + strand): ABC transporter ATP-binding protein. predicted role: transport
EVG22_16515 (QIW19939.1; 216 aa, + strand): ABC-2 transporter permease
ancKC (EVG22_16520, QIW19940.1; 872 aa, + strand): class III lanthionine synthetase LanKC. predicted role: biosynthetic; domains micKC, Pkinase, LANC_like
ancA1 (EVG22_32215, QQY95970.1; 45 aa, + strand): class III lanthipeptide
ancA2 (EVG22_32220, QQY95971.1; 45 aa, + strand): class III lanthipeptide
ancA3 (EVG22_32225, QQY95972.1; 45 aa, + strand): class III lanthipeptide
ancA4 (EVG22_32230, QQY95973.1; 45 aa, + strand): class III lanthipeptide
ancA5 (EVG22_32235, QQY95974.1; 45 aa, + strand): class III lanthipeptide
ancA6 (EVG22_32240, QQY95975.1; 45 aa, + strand): class III lanthipeptide
ancA7 (EVG22_32245, QQY95976.1; 45 aa, + strand): class III lanthipeptide
ancS (EVG22_16525, QIW19941.1; 277 aa, + strand): methyltransferase domain-containing protein. predicted role: biosynthetic, additional; domain order oMT

References: PMID 34113822